Regulon: Zur regulon
Species: Azospirillum sp. B510
Database: RegPrecise 3
Biological process: Zinc homeostasis
Effector: Zinc ion, (Zn2+)
Regulator family: FUR
Regulator locus tag: AZL_019410
Regulog: Zur - Rhodospirillales
Regulator type: Transcription factor
Regulation mode: repressor
Size: 7 genes in 3 operons
Method: comparative genomics reconstruction; positions are relative to the first gene's start codon

Regulated operons:
Operon PF08856-znuC-znuB-znuA
  Site: TGTACGTTATGATATAACATTAC at -54 (score 6)
  PF08856 (AZL_004800): Hypothetical protein
  znuC (AZL_004790): Zinc ABC transporter, ATP-binding protein ZnuC
  znuB (AZL_004780): Zinc ABC transporter, inner membrane permease protein ZnuB
  znuA (AZL_004770): Zinc ABC transporter, periplasmic-binding protein ZnuA
Operon znuC3-znuB3
  Site: GTCACGTTATAACGTAACATGTC at -129 (score 5.3)
  znuC3 (AZL_d00760): ABC-type Mn/Zn transport systems, ATPase component
  znuB3 (AZL_d00750): Zinc ABC transporter, inner membrane permease protein ZnuB
Operon znuA3
  Site: GACATGTTACGTTATAACGTGAC at -94 (score 5.9)
  znuA3 (AZL_d00770): Zinc ABC transporter, periplasmic-binding protein ZnuA
